Daunorubicin
Danio rerio, Comparative Toxicogenomics Database, MeSH D003630

Daunorubicin results in decreased expression of mRNA:
- hand2, has2, myh6, myh7, nkx2-5 (PMID 24853142)

Effects on cell and tissue processes:
- Daunorubicin affects embryo development, in Embryo, Nonmammalian (PMID 24853142)
- Daunorubicin affects heart development, in Embryo, Nonmammalian (PMID 24853142)
